GINsim logical model, repository ozlembahar/devo-logic: NB4_2added


Species
- Hh: levels 0-1; fixed
- Patched: symbol Ptc; levels 0-1. ﻿Hidalgo, A. and Ingham, P. (1990). Cell patterning in the Drosophila segment: spatial regulation of the segment polarity gene patched. Development 110, 291-301   In the embryo, the distribution of Hh is regulated by the receptor Patched (Ptc).  In the absence of Hh binding, Ptc suppresses the function of Smoothened (Smo) (Taipale et al., 2002).  ﻿Although Ptc represses gsb expression in row 4 cells, this regulatory interaction is absent in row 5 cells and both genes are expressed.  ﻿Although Ptc represses gsbexpression in row 4 cells, this regulatory interaction is absent in row 5 cells and b
- Smo: levels 0-1
- Pka: levels 0-1
- Ci: symbol Ci_act; levels 0-1. Cubitus interruptus (Ci) is the downstream transcription factor of Hh signalling (Hosono et al., 2003).  Ci exists in an activatory and an inhbitory forms.  Th node Ci here represents the activatory form. Hh signalling prmotes promotes the development of VM and FB via Ci (Azpiazu et al., 1996 ; Reichmann et al.,1998).
- Ci: symbol Ci_rep; levels 0-1. Cubitus interruptus (Ci) is the downstream transcription factor of Hh signalling (Hosono et al., 2003).  Ci exists in an activatory and an inhbitory forms.  Th node Ci here represents the activatory form. Hh signalling prmotes promotes the development of VM and FB via Ci (Azpiazu et al., 1996 ; Reichmann et al.,1998).
- Wg: levels 0-1; fixed
- Fz: levels 0-1
- Arm: levels 0-1
- Pan: levels 0-1
- Epidermal growth factor receptor: symbol Egfr; levels 0-1; fixed. DER (Drosophila Epidermal growth factor Receptor homolog), has been shown to fulfill multiple roles during  development. In the embryo, it plays a role in the establishment of ventral ectodermal fates and differentiation of the midline glial cells (Raz and Shilo, 1991, 1992), Malpighian tubule development (Baumann and Skaer, 1993), germ-band retraction, and head development (Schejter and Shilo, 1989; Clifford and Schiipbach 1990).  During imaginal disc development, DER was shown to be essential for the proliferation of disc cells (Clifford and  Schfpbach, 1990), vein and bristle formation in t
- Rolled or MAPK, dpERK: symbol Rl; levels 0-1. Rolled (RL) is essential to the proper functioning of the RAS signalling pathway. After phosphorylation by  DSOR1 and translocation in the nucleus, RL phosphorylates PNT, enabling it to activate pathway target genes.   Cells with a loss of function in rolled, as expected, produce the same cell-death phenotype as seen in an EGF loss of function [43]
- Pointed: symbol Pnt; levels 0-1
- pGro: levels 0-1
- Gro: levels 0-1
- wg: levels 0-1. ﻿Li, X,, and Nol], M. (2993). Role of the goosebezry gene in Drosw~hila ernbryos: Maintenance of wiug/es's expression by a wingles.~-gooseb¢r±y autoregulatory loop. EMBO [ 12, 4499-- 4509.
- en: levels 0-1
- hh: levels 0-1. Hh plays role in delimination of row 6 NBs.()
- gsb: levels 0-1. ﻿Although Ptc represses gsbexpression in row 4 cells, this regulatory interaction is absent in row 5 cells and both genes are expressed (Bhat,1999)  ﻿hat NB 7-3 formation, as opposed to formation of NB 6-4, requires the absence of Gsb, which is inhibited by Nkd function.  ﻿Embryos lacking gooseberry func- tion have a transformation of row 5 into row 3 neuroec- toderm and neuroblast identity, whereas misexpression of gooseberry results in the converse row 3 to row 5 transformation (Zhang et al. 1994; Skeath et al. 1995).  ﻿wg is known to depend on prd in the odd-numhered stripes, whereas it dep
- vnd: levels 0-1. ﻿﻿vnd begins to exert its influence on Nb specification as early as the proneural cluster ﻿stage as, in addition to activation of AS-C (Skeath et al. 1994), it also controls activation of two other genes, hkb and svp, in the proneural clusters.   We find that in vnd embryos, intermediate column markers are ectopically expressed in the ventral column. Ind is detected in both ventral and intermediate column neuroectoderm (Fig. 3B; Table 1) and neuroblasts (Fig. 3E; Table 1), although because some ventral neuroblasts do not form in vnd embryos, the intermediate column neu- roblasts often shift to
- ind: levels 0-1
- msh: levels 0-1. ﻿where the msh domain is patterned due to repression of dpp  Transient: The initial msh expression in the dorsal neuroectoderm was transient and largely disappeared by late stage 9  ﻿Strong repression of ind in dorsal neuro- ectodermal cells near the epidermal source of Dpp relieves Ind-dependent repression ofmsh in adorsal-most stripe ofneuroectodermal cells. Con- sistent with these genetic findings, biochemical studies have identified SEs mediating BMP re- pression in cis-regulatory modules (CRMs) of the msh versus ind genes. Mad/Med/Shn complexes bind with higher affinity to an SE site in t
- svp: levels 0-1. ﻿vnd controls activation of two other genes, hkb and svp, in the proneural clusters doi:10.1101/gad.12.22.3613Genes & Dev. 1998. 12: 3613-3624Cold Spring Harbor Laboratory Press ﻿normal svp expression is lack- ing in the mutant in the ventral proneural cluster c5-2 (A,B), also lacking is a svp- expressing Nb 5-2 (C,D); at stage 10, all the svp-expressing ventral Nbs 4-1, 5-2, and 7-1 are missing (E,F).
- ac: levels 0-1. ﻿﻿﻿﻿Arm and dTcf regulate the transcriptional activation of numerous target genes [3,8,9] (https://doi.org/10.1371/journal.pone.0003893)  Achaete (Ac) is repressed in the neurecto- derm and neuroblasts by Ind. We find that the ac protein is first expressed in a segmentally repeating pattern of clusters of 5-7 ectodermal cells arranged in columns along the ventral neuroectoderm. Even though 5-7 cells initially express ac protein only one, the NB, retains ac protein expression, while the other cells rapidly lose ac protein expression.    Genetic interaction and molecular experiments indicate tha
- hkb: levels 0-1. vnd controls activation of two other genes, hkb and svp, in the proneural clusters  ﻿Hh | Wg : Row 5 expression of hkb (just anterior to the Hh domain) is virtually unaffected by loss of hh.  This domain of expression is also normal in wg embryos, despite high levels of Wg in row 5.  hkb expression in row 5 is missing in embryos doubly mutant for wg and hh.  Wg and Hh are both able to activate hkb in this region, most likely via different pathways    The hkb gene is expressed in eight NBs from rows 1, 2, 4, 5, and 7, and earlier in the corresponding neuroectodermal cells (McDonald and Doe 1997
- NB7_1: levels 0-1. ﻿Targeted ectopic expression of Vnd promotes ventral-like fates in intermediate and dorsal Nbs and in their progeny
- NB7_4: levels 0-1. Beginning at stage 10, msh expression was re-initiated in many dorsal S3-S5 NBs and their putative neuroectodermal proneural clusters
- NB5_6: levels 0-1
- NB5_3: levels 0-1. ﻿Loss of ind function results in loss of intermediate-column neuroblasts and intermediate-column-derived neurons
- NB5_2: levels 0-1
- NB4_2: levels 0-1
- NB3_5: levels 0-1

Logical rules
- Patched: level 1 if not Hh; otherwise 0
   inputs: Hh (inhibits)
   PMID 12192414
- Smo: level 1 if not Ptc; otherwise 0
   inputs: Patched (inhibits)
- Pka: level 1 if not Smo; otherwise 0
   inputs: Smo (inhibits)
- Ci (Ci_act): level 1 if Smo and not en; otherwise 0
   inputs: Smo (activates), en (inhibits)
   PMID 8985186, PMID 9435291
- Ci (Ci_rep): level 1 if Pka and not en; otherwise 0
   inputs: Pka (activates), en (inhibits)
   PMID 8985186, PMID 9435291
- Fz: level 1 if Wg; otherwise 0
   inputs: Wg (activates)
- Arm: level 1 if Fz; otherwise 0
   inputs: Fz (activates)
- Pan: level 1 if Arm; otherwise 0
   inputs: Arm (activates)
- Rolled or MAPK, dpERK: level 1 if Egfr; otherwise 0
   inputs: Epidermal growth factor receptor (activates)
   PMID 16600911
- Pointed: level 1 if Rl; otherwise 0
   inputs: Rolled or MAPK, dpERK (activates)
- pGro: level 1 if Rl or pGro; otherwise 0
   inputs: Rolled or MAPK, dpERK (activates), pGro (activates)
- Gro: level 1 if not pGro; otherwise 0
   inputs: pGro (inhibits)
- wg: level 1 if (Ci_act or gsb) and not Ci_rep; otherwise 0
   inputs: gsb (activates), Ci (Ci_rep) (inhibits), Ci (Ci_act) (activates)
- en: level 1 if Pan; otherwise 0
   inputs: Pan (activates)
- hh: level 1 if en and not Ci_rep; otherwise 0
   inputs: Ci (Ci_rep) (inhibits), en (activates)
- gsb: level 1 if wg and not Ptc; otherwise 0
   inputs: Patched (inhibits), wg (activates)
- vnd: level 1 if Pnt and not ind; otherwise 0
   inputs: ind (inhibits), Pointed (activates)
- ind: level 1 if not vnd and not Gro; otherwise 0
   inputs: Gro (inhibits), vnd (inhibits)
- msh: level 1 if not vnd and not ind; otherwise 0
   inputs: ind (inhibits), vnd (inhibits)
- svp: level 1 if vnd; otherwise 0
   inputs: vnd (activates)
- ac: level 1 if not ind and (vnd or Arm); otherwise 0
   inputs: ind (inhibits), Arm (activates), vnd (activates)
- hkb: level 1 if (wg or hh or vnd) and not en; otherwise 0
   inputs: wg (activates), hh (activates), vnd (activates), en (inhibits)
- NB7_1: level 1 if en and vnd and gsb and ac; otherwise 0
   inputs: gsb (activates), vnd (activates), ac (activates), en (activates)
- NB7_4: level 1 if en and ac; otherwise 0
   inputs: ac (activates), en (activates)
- NB5_6: level 1 if wg and gsb; otherwise 0
   inputs: gsb (activates), wg (activates)
- NB5_3: level 1 if wg and ind and gsb; otherwise 0
   inputs: ind (activates), gsb (activates), wg (activates)
- NB5_2: level 1 if wg and vnd and gsb and svp; otherwise 0
   inputs: gsb (activates), wg (activates), svp (activates), vnd (activates)
- NB4_2: level 1 if hkb; otherwise 0
   inputs: hkb (activates)
- NB3_5: level 1 if ac; otherwise 0
   inputs: ac (activates)